One subsystem of Model Exported from COBRA Toolbox (BioModels MODEL2408040004), a genome-scale metabolic model of an unnamed organism: 2 reactions and 1 gene.

1. PPi, EC 3.6.1.1
   H2O + Pyrophosphate <=> 2 Orthophosphate  (cytoplasm)
   Genes: COBRAProtein11

2. ATP, EC 7.1.2.2
   Adenosine 5'-triphosphate [cytoplasm] + H2O [cytoplasm] + 4 Hydron [cytoplasm] <=> Adenosine 5'-diphosphate [cytoplasm] + Orthophosphate [cytoplasm] + 4 Hydron [extracellular]

Subsystem: Oxidative phosphorylation